5-Hydroxy-1-(4-hydroxyphenyl)-3-decanone (cpd17844) in ModelSEED biochemistry

formula C16H24O3, charge 0; SMILES CCCCCC(O)CC(=O)CCc1ccc(O)cc1; InChIKey FRMHHBSZEGRPOM-UHFFFAOYSA-N

KEGG C17747

Formed in:
- 4 H+ + 1-(4-Hydroxyphenyl)-1-decene-3,5-dione <=> 5-Hydroxy-1-(4-hydroxyphenyl)-3-decanone (rxn15794)
Consumed in:
- 5-Hydroxy-1-(4-hydroxyphenyl)-3-decanone => 1-(3,4-Dihydroxyphenyl)-5-hydroxy-3-decanone (rxn15798)